Deoxyguanosine
Mus musculus, Comparative Toxicogenomics Database, MeSH D003849

Effects on cell and tissue processes:
- [furan affects deoxyguanosine metabolic process] which results in decreased abundance of Deoxyguanosine, in Liver (PMID 34450210)
- rhodioloside inhibits the reaction [[furan affects deoxyguanosine metabolic process] which results in decreased abundance of Deoxyguanosine], in Liver (PMID 34450210)
